monascusic acid A
Bos taurus, Comparative Toxicogenomics Database, MeSH C548427

Monascusic acid A results in decreased activity of protein:
- UGT1A6, UGT2B7 (PMID 16009655)
